Fimbrial usher protein CupE5 (cupE5, PA4652)

Organism: Pseudomonas aeruginosa PAO1
Location: Outer Membrane
General function: transport
Specific function: transporter activity

Gene Ontology:
Component: membrane
Function: transporter activity
Process: transport